Bialaphos
KEGG compound C06457
Also called: Bilanafos; 2-Amino-4-(methylphosphino)butyrylalanylalanine; gamma-(Hydroxymethylphosphinyl)-L-alpha-aminobutyryl-L-alanyl-L-alanine; Phosphinothricin tripeptide

Properties
Formula: C11H22N3O6P
Exact mass: 323.1246
Mol weight: 323.28

Reactions
N-Acetylbialaphos + H2O <=> Bialaphos + Acetate (R08876)
Bialaphos <=> L-Phosphinothricin (R11481)

Pathways
Phosphonate and phosphinate metabolism (map00440)
Biosynthesis of secondary metabolites (map01110)

Classification
Pesticides > Pesticides > Herbicides > Organophosphorus herbicides

Cross-references
CAS: 35597-43-4
PubChem: 8690
ChEBI: 3088
KNApSAcK: C00000782
NIKKAJI: J17.889F
